Reaction: erythromycin B (MNXM1103329) [side 1] + H(+) (MNXM1) [side 2] + ADP (MNXM40333) [side 2] + phosphate (MNXM9) [side 2] = erythromycin B (MNXM1103329) [side 2] + ATP (MNXM3) [side 2] + H2O (WATER) [side 2]
Mass and charge balanced. Transport between compartments.
Compounds:
- erythromycin B (MNXM1103329; chebi:64279), C37H68NO12, charge 1, SMILES CC[C@H]1OC(=O)[C@H](C)[C@@H](O[C@H]2C[C@@](C)(OC)[C@@H](O)[C@H](C)O2)[C@H](C)[C@@H](O[C@@H]2O[C@H](C)C[C@H]([NH+](C)C)[C@H]2O)[C@](C)(O)C[C@@H](C)C(=O)[C@H](C)[C@@H](O)[C@H]1C
- H(+) (MNXM1; mnx:PROTON), H, charge 1, SMILES [H+]
- ADP (MNXM40333; chebi:456216), C10H12N5O10P2, charge -3, SMILES NC1=NC=NC2=C1N=CN2[C@@H]1O[C@H](COP(=O)([O-])OP(=O)([O-])[O-])[C@@H](O)[C@H]1O
- phosphate (MNXM9; chebi:43474), HO4P, charge -2, SMILES [H]OP(=O)([O-])[O-]
- ATP (MNXM3; chebi:30616), C10H12N5O13P3, charge -4, SMILES NC1=NC=NC2=C1N=CN2[C@@H]1O[C@H](COP(=O)([O-])OP(=O)([O-])OP(=O)([O-])[O-])[C@@H](O)[C@H]1O
- H2O (WATER; mnx:WATER), H2O, charge 0, SMILES [H]O[H]

The same reaction in each source database:
- ModelSEED: H2O [inside] + ATP [inside] + Erythromycin B [inside] = ADP [inside] + Phosphate [inside] + H+ [inside] + Erythromycin B [outside]

Names: xenobiotic-transporting ATPase; 3.6.3.44-RXN.ce.metaexp.CPD-13805_CPD-13805; ATP phosphohydrolase (steroid-exporting); ATP phosphohydrolase (xenobiotic-exporting); MDR protein; P-glycoprotein; PDR protein; multidrug-resistance protein; pleiotropic-drug-resistance protein; steroid-transporting ATPase
EC numbers: 3.6.3.44 (Transferred entry: 7.6.2.2)
Source identifiers: ModelSEED rxn18756
MetaNetX MNXR175059
